# Netilmicin
KEGG compound C07657

[Properties]
Formula: C21H41N5O7
Exact mass: 475.3006
Mol weight: 475.58

[Comment]
Same as: D08268

[Cross-references]
CAS: 56391-56-1
PubChem: 9859
ChEBI: 7528
NIKKAJI: J236.025J
